MNXR143329: reaction in the MetaNetX namespace

Reaction: NADP(+) (MNXM5) + Ubiquinol (MNXM9199) = NADPH (MNXM738702) + Ubiquinone (MNXM9201)
Not balanced or not checked.
Compounds:
- NADP(+) (MNXM5; chebi:58349), C21H25N7O17P3, charge -3, SMILES NC(=O)C1=CC=C[N+]([C@@H]2O[C@H](COP(=O)([O-])OP(=O)([O-])OC[C@H]3O[C@@H](N4C=NC5=C4N=CN=C5N)[C@H](OP(=O)([O-])[O-])[C@@H]3O)[C@@H](O)[C@H]2O)=C1
- Ubiquinol (MNXM9199; biggM:qh2)
- NADPH (MNXM738702; chebi:57783), C21H26N7O17P3, charge -4, SMILES NC(=O)C1=CN([C@@H]2O[C@H](COP(=O)([O-])OP(=O)([O-])OC[C@H]3O[C@@H](N4C=NC5=C4N=CN=C5N)[C@H](OP(=O)([O-])[O-])[C@@H]3O)[C@@H](O)[C@H]2O)C=CC1
- Ubiquinone (MNXM9201; biggM:q)

The same reaction in each source database:
- BiGG QRr: Nicotinamide adenine dinucleotide phosphate + Ubiquinol = H+ + Nicotinamide adenine dinucleotide phosphate - reduced + Ubiquinone
